Reaction: NADP(+) + 13(1)-Hydroxy-Mg-protoporphyrin IX 13-monomethyl ester = O2 + NADPH + Mg-Protoporphyrin IX 13-monomethyl ester
Not balanced or not checked.
Compounds:
- NADP(+) (MNXM5; chebi:58349), C21H25N7O17P3, charge -3, SMILES NC(=O)C1=CC=C[N+]([C@@H]2O[C@H](COP(=O)([O-])OP(=O)([O-])OC[C@H]3O[C@@H](N4C=NC5=C4N=CN=C5N)[C@H](OP(=O)([O-])[O-])[C@@H]3O)[C@@H](O)[C@H]2O)=C1
- 13(1)-Hydroxy-Mg-protoporphyrin IX 13-monomethyl ester (MNXM90591; seedM:cpd08629), C35H33MgN4O5, charge -1, SMILES C=CC1=C(C)C2=N/C1=C\C1=C(C)C(C(O)CC(=O)OC)=C3/C=C4\N=C(/C=C5/C(C)=C(C=C)/C(=C/2)N5[Mg]N13)C(C)=C4CCC(=O)[O-]
- O2 (MNXM735438; chebi:15379), O2, charge 0, SMILES O=O
- NADPH (MNXM738702; chebi:57783), C21H26N7O17P3, charge -4, SMILES NC(=O)C1=CN([C@@H]2O[C@H](COP(=O)([O-])OP(=O)([O-])OC[C@H]3O[C@@H](N4C=NC5=C4N=CN=C5N)[C@H](OP(=O)([O-])[O-])[C@@H]3O)[C@@H](O)[C@H]2O)C=CC1
- Mg-Protoporphyrin IX 13-monomethyl ester (MNXM741291; seedM:cpd02762), C35H33MgN4O4, charge -1, SMILES C=CC1=C(C)C2=N/C1=C\C1=C(C)C(CCC(=O)OC)=C3/C=C4\N=C(/C=C5/C(C)=C(C=C)/C(=C/2)N5[Mg]N13)C(C)=C4CCC(=O)[O-]

The same reaction in each source database:
- ModelSEED: NADPH + O2 + Mg-Protoporphyrin IX 13-monomethyl ester = NADP + 13(1)-Hydroxy-Mg-protoporphyrin IX 13-monomethyl ester

Names: RXN-5282; reac_812

Source identifiers: ModelSEED rxn30853
MetaNetX MNXR179465
